Pathway figure: Novel role of Hippo-Yap/TAZ signaling pathway in lymphatic vascular development
Paper: A novel role of Hippo-Yap/TAZ signaling pathway in lymphatic vascular development. Boksik Cha, et al. BMB Rep. 2021 Jun 30;54(6):285-294. PMC8249877, F3
Text mining of the figure suggests these Homo sapiens genes: PROX1, FOXC2, LSS, ORAI1, PIEZO1, VEGFC

Caption: A proposed mechanism of Hippo-YAP/TAZ signaling pathway function in lymphatic valve (LV) formation. LVs develop in a step-wise manner. LV-ECs are specified in red and LECs are in green. Blue lines indicate VEGFR3. Briefly, during the initiation stage, OSS promotes high PROX1 and FOXC2 expression in LV-ECs. During the valve maturation stage, LV-ECs orient perpendicular to the flow and migrate into the vessel lumen. Then, LV-ECs elongate to form a bi-layered leaflet with a thick extracellular matrix (ECM). YAP/TAZ activities are gradually increased during the maturation stage, thereby indicating that Hippo YAP/TAZ signaling pathway is regulated by a multitude of signaling mechanisms for LV development.
